Organism: Bacillus licheniformis (strain ATCC 14580 / DSM 13 / JCM 2505 / CCUG 7422 / NBRC 12200 / NCIMB 9375 / NCTC 10341 / NRRL NRS-1264 / Gibson 46)

Sub-pathway: heme O from protoheme
Step 1 of 1: Protoheme IX farnesyltransferase, gene ctaB (BLi01705), UniProt Q65K13, EC 2.5.1.141
  heme b + (2E,6E)-farnesyl diphosphate + H2O = Fe(II)-heme o + diphosphate [RHEA:28070]
  Location: Cell membrane; Multi-pass membrane protein
  Evidence for the pathway: by sequence model

Pathway: heme O biosynthesis (porphyrin-containing compound metabolism) in Bacillus licheniformis (strain ATCC 14580 / DSM 13 / JCM 2505 / CCUG 7422 / NBRC 12200 / NCIMB 9375 / NCTC 10341 / NRRL NRS-1264 / Gibson 46).
